Activation of RAC1

Organism: Homo sapiens
Source: Reactome R-HSA-428540; GO: Rac protein signal transduction (GO:0016601)

A low level of RAC1 activity is essential to maintain axon outgrowth. ROBO activation recruits SOS, a dual specificity GEF, to the plasma membrane via Dock homolog NCK (NCK1 or NCK2) to activate RAC1 during midline repulsion.

Part of: Signaling by ROBO receptors

Steps in order:

1. NCK binds ROBO1:SLIT2
Reaction: ROBO1:SLIT2 [plasma membrane] + NCK1,NCK2 [cytosol] → SLIT2:ROBO1:NCK [plasma membrane]
SLIT stimulation recruits SH3-SH2 adaptor protein Dreadlocks (Dock) (NCK in vertebrates) to the ROBO1 receptor. This interaction involves the CC2 and CC3 motifs of ROBO1 (Fan et al. 2003, Ang et al. 2003).
Where:
  ROBO1:SLIT2 = complex of ROBO1, SLIT2(31-1529)
  NCK1,NCK2 = any of NCK1, NCK2
  SLIT2:ROBO1:NCK = complex of ROBO1:SLIT2, NCK1,NCK2
Evidence (PubMed): 12588847, 14527437
Follows, from another pathway: ROBO1 binds SLIT2 (in Signaling by ROBO receptors)
Leads to: step 2

2. Recruitment of PAK to NCK
Reaction: PAK [cytosol] + SLIT2:ROBO1:NCK [plasma membrane] → SLIT2:ROBO1:NCK:PAK [plasma membrane]
NCK1 or NCK2, orthologues of Drosophila Dock, bound to ROBO1 receptor, recruits PAK to specific sites at the growth cone membrane, where PAK, activated by RAC1, regulates the recycling and retrograde flow of actin filaments. In mammals, there are six PAK isoforms (PAK1-6) and PAK binds to the 2nd SH3 domain of NCK with its proline rich PxxP motif (Galisteo et al. 1996, Fan et al. 2003). PAK autophosphorylation triggered by RAC1/CDC42 activation disrupts PAK interaction with NCK proteins (Zhao et al. 2000).
Where:
  PAK = any of PAK1, PAK2, PAK3, PAK4, PAK5, PAK6
  SLIT2:ROBO1:NCK:PAK = complex of PAK, SLIT2:ROBO1:NCK
Evidence (PubMed): 10805734
Leads to: step 3

3. Recruitment of SOS to plasma membrane
Reaction: SOS [cytosol] + SLIT2:ROBO1:NCK [plasma membrane] → SLIT2:ROBO1:NCK:SOS [plasma membrane]
Upon SLIT-mediated ROBO stimulation, SOS1 or SOS2 is recruited into the multiprotein complex consisting of SLIT2, ROBO1 and the SH3-SH2 protein NCK1 or NCK2 (orthologues of Drosophila Dock). NCK bridges the physical association between ROBO and SOS. This interaction was demonstrated in both Drosophila and human cells (Hu et al. 1995, Fritz et al. 2000, Yang and Bashaw 2006).
Where:
  SOS = any of SOS1, SOS2
  SLIT2:ROBO1:NCK:SOS = complex of SOS, SLIT2:ROBO1:NCK
Evidence (PubMed): 17114045, 7862111
Leads to: step 4

4. Activation of RAC1 by SOS
Reaction: RAC1:GDP [plasma membrane] + GTP [cytosol] → RAC1:GTP [plasma membrane] + GDP [cytosol]
Enzyme or catalyst: SLIT2:ROBO1:NCK:SOS [plasma membrane], guanyl-nucleotide exchange factor activity (active unit: SOS)
SOS (SOS1 or SOS2), bound to Dock orholog NCK (NCK1 or NCK2), has a Rac GEF activity and activates RAC1. Son of sevenless (SOS) is a dual specificity guanine nucleotide exchange factor (GEF) that regulates both Ras and Rho family GTPases. The Ras and Rac-GEF activities of Sos can be uncoupled during ROBO-mediated axon repulsion; SOS axon guidance function depends on its Rac-GEF activity, but not its Ras-GEF activity (Yang and Bashaw 2006).
Where:
  RAC1:GDP = complex of GDP, RAC1
  RAC1:GTP = complex of GTP, RAC1
Leads on, in another pathway, to: Inactivation of RAC1 (in Inactivation of CDC42 and RAC1)

Participating genes (13): NCK1, NCK2, PAK1, PAK2, PAK3, PAK4, PAK5, PAK6, RAC1, ROBO1, SLIT2, SOS1, SOS2